# DCLRE1C
Organism: Homo sapiens
Identifier: Q96SD1
Protein name: Protein artemis

Regulation collected from pathway and interaction resources:
PRKDC (DNA-dependent protein kinase catalytic subunit) activates DCLRE1C [BioGRID, HINT, HPRD, IntAct, PhosphoPoint, PhosphoSite, SIGNOR, Sparser, Wang, iPTMnet; PMID 15936993, 11955432, 15456891, 16857680, 22529269, 33961781, 34936881, 35801871, 15723659, 16600297, 16874298, 17242184, 19423708, 21641068, 23163657]
ATM (Serine-protein kinase ATM) activates DCLRE1C [HPRD, HPRD-phos, PhosphoPoint, PhosphoSite, SIGNOR, SPIKE, Sparser, dbPTM, iPTMnet; PMID 15723659, 15456891, 15468306, 16874298, 25842165]
ATR (Serine/threonine-protein kinase ATR) acts on DCLRE1C [HPRD, PhosphoSite, Sparser, iPTMnet; PMID 25842165]
PRKDC+XRCC6 complex activates DCLRE1C [SPIKE; PMID 14726021]
STAT1 (Signal transducer and activator of transcription 1-alpha/beta) induces transcription of DCLRE1C [DoRothEA-A, ORegAnno, PAZAR, DoRothEA confidence A; PMID 22951020]
Transcription factors without a cited paper, each regulates transcription of DCLRE1C: E2F1 [PAZAR, RegNetwork, TRED, DoRothEA confidence A]
Phosphorylation at Thr91 by ATM [HPRD, KEA; PMID 15723659]
Phosphorylation at Thr131 by ATM [HPRD, KEA; PMID 15723659]
Phosphorylation at Thr136 by ATM [HPRD, KEA; PMID 15723659]
Phosphorylation at Thr251 by ATM [HPRD, KEA; PMID 15723659]
Phosphorylation at Ser396 by ATM [HPRD, KEA; PMID 15723659]
Phosphorylation at Ser401 by ATM [HPRD, KEA; PMID 15723659]
Phosphorylation at Ser414 by ATM [HPRD, KEA; PMID 15723659]
Phosphorylation at Ser418 by ATM [HPRD, KEA; PMID 15723659]
Phosphorylation at Ser419 by ATM [HPRD, KEA; PMID 15723659]
Phosphorylation at Ser423 by ATM [HPRD, KEA; PMID 15723659]
Phosphorylation at Ser433 by ATM [HPRD, KEA; PMID 15723659]
Phosphorylation at Ser438 by ATM [HPRD, KEA; PMID 15723659]
Phosphorylation at Ser442 by ATM [HPRD, KEA; PMID 15723659]
Phosphorylation at Ser447 by ATM [HPRD, KEA; PMID 15723659]
Phosphorylation at Ser503 by ATM [PhosphoSite, SIGNOR; PMID 16874298]; PRKDC [PhosphoSite, SIGNOR; PMID 16874298]
Phosphorylation at Ser516 by ATM [HPRD, KEA, PhosphoSite, SIGNOR, Sparser; PMID 15723659, 16874298, 25842165]; PRKDC [HPRD, PhosphoSite, SIGNOR, Sparser; PMID 16600297]; ATR [HPRD, PhosphoSite, Sparser; PMID 25842165]
Phosphorylation at Ser525 by ATM [HPRD, KEA; PMID 15723659]
Phosphorylation at Ser530 by ATM [HPRD, KEA; PMID 15723659]
Phosphorylation at Ser534 by ATM [HPRD, KEA, PhosphoSite; PMID 15723659]; PRKDC [HPRD, PhosphoSite]
Phosphorylation at Ser538 by ATM [HPRD, KEA, PhosphoSite; PMID 15723659]; PRKDC [HPRD, PhosphoSite]
Phosphorylation at Ser548 by PRKDC [PhosphoSite]
Phosphorylation at Ser553 by ATM [HPRD, KEA, PhosphoSite; PMID 15723659]; PRKDC [HPRD, PhosphoSite]
Phosphorylation at Ser562 by ATM [HPRD, KEA; PMID 15723659]
Phosphorylation at Ser645 by ATM [HPRD, KEA, PhosphoSite, SIGNOR, Sparser, dbPTM; PMID 15723659, 16874298, 25842165, 15468306]; PRKDC [HPRD, PhosphoSite, SIGNOR; PMID 16600297]; ATR [HPRD, PhosphoSite, Sparser; PMID 25842165]
Phosphorylation at Ser647 by ATM [PhosphoSite]
Phosphorylation at Ser648 by ATM [PhosphoSite]
Phosphorylation at Ser649 by ATM [PhosphoSite]
Phosphorylation at Thr656 by ATM [PhosphoSite]
Binding partners, no direction known: LIG4 [HINT, IntAct, Lit-BM-17, Wang; PMID 22529269, 23219551, 23523427]; TP53BP1 [HPRD, SPIKE; PMID 15574327, 16644291, 16945145]; XRCC5 [HINT, Wang; PMID 34936881]; XRCC6 [HINT, Wang; PMID 34936881]

Intercellular roles and location: intracellular